One subsystem of Dikicioglu2018 - Genome-scale metabolic model of Saccharomyces cerevisiae including comprehensive iron metabolism network (BioModels MODEL1709260000), a genome-scale metabolic model of Saccharomyces cerevisiae S288C: 6 reactions and 2 genes.
The model assigns no subsystems; reactions are grouped by the KEGG pathway of their KEGG reaction, so a group may be only a fragment of its pathway.

1. isoleucine transaminase
   2-oxoglutarate + L-isoleucine <-> (S)-3-methyl-2-oxopentanoate + L-glutamate  (cytoplasm)
   Genes: BAT2
   Evidence: PMID 8798704

2. leucine transaminase
   2-oxoglutarate + L-leucine <-> 4-methyl-2-oxopentanoate + L-glutamate  (cytoplasm)
   Genes: BAT2
   Evidence: PMID 9748245

3. valine transaminase
   2-oxoglutarate + L-valine <-> 3-methyl-2-oxobutanoate + L-glutamate  (cytoplasm)
   Genes: BAT2
   Evidence: PMID 9748245

4. isoleucine transaminase
   2-oxoglutarate + L-isoleucine <-> (S)-3-methyl-2-oxopentanoate + L-glutamate  (mitochondrion)
   Genes: BAT1
   Evidence: PMID 8798704

5. leucine transaminase
   2-oxoglutarate + L-leucine <-> 4-methyl-2-oxopentanoate + L-glutamate  (mitochondrion)
   Genes: BAT1
   Evidence: PMID 8798704

6. valine transaminase, mitochondiral
   2-oxoglutarate + L-valine <-> 3-methyl-2-oxobutanoate + L-glutamate  (mitochondrion)
   Genes: BAT1
   Evidence: PMID 9748245

Subsystem: Glucosinolate biosynthesis